Pathways for synthesis of homocysteine in E
Cell-to-cell signaling in E. coli and Salmonella. Melissa M. Kendall, et al. EcoSal Plus. ;6(1):10.1128/ecosalplus.ESP-0002-2013. PMC4229655, Figure 8

Pathways for synthesis of homocysteine in E. coli. A. Methionine is important in the cell for production of the vital metabolic enzyme SAM (involved in the methylation of lipids, RNA, DNA, and protein) and de novo synthesis of methionine requires homocysteine. B. The luxS mutant cannot produce homocysteine through SRH hydrolysis; therefore, the oxaloacetate/L-glutamate pathway must be used. Oxaloacetate, L-glutamate, and the AspC and TyrB transaminases are used to produce aspartate, which than can proceed through a series of reactions, that result in the synthesis of homocysteine. Exclusive use of this pathway may lead to altered metabolism and amino acid content in the luxS mutant, leading to reduced AI-3 synthesis.

Possible Homo sapiens genes, matched automatically to the figure's text: DPYD
